iDPM21RW: Model of Dolosigranulum pigrum 83VPs KB5 (BioModels MODEL2012220003): Glucosinolate biosynthesis - general
Organism: Dolosigranulum pigrum
3 reactions and 1 gene.

reaction | equation | compartment | EC | gene rule | PMID
Isoleucine transaminase | 2-Oxoglutarate + L-Isoleucine <-> (S)-3-Methyl-2-oxopentanoate + L-Glutamate | cytosol | 2.6.1.42 | WP_143333687.1 | -
Leucine transaminase | 2-Oxoglutarate + L-Leucine <-> 4-Methyl-2-oxopentanoate + L-Glutamate | cytosol | 2.6.1.42, 2.6.1.67, 2.6.1.6 | WP_143333687.1 | -
Valine transaminase | 2-Oxoglutarate + L-Valine <-> 3-Methyl-2-oxobutanoate + L-Glutamate | cytosol | 2.6.1.42, 2.6.1.6 | WP_143333687.1 | -